Sovatelitide (USAN)
KEGG drug D11964

Properties
- Formula: C86H117N17O27
- Exact mass: 1819.8305
- Mol weight: 1820.95

Efficacy
- Neuroprotectant, Endothelin B receptor agonist

Targets
- EDNRB

Pathways of the targets
- Neuroactive ligand-receptor interaction (hsa04080)

Classification
- Target-based classification of drugs > G Protein-coupled receptors > Rhodopsin family > Endothelin > EDNRB

Comment
- Treatment of ischemic stroke

Cross-references
- CAS: 142569-99-1
- PubChem: 497620377
